Organism: Homo sapiens
Type: enzyme
EC: 3.4.19.12
Location: Cytoplasmic
General function: Involved in ubiquitin thiolesterase activity
Specific function: Ubiquitin C-terminal thioester + H(2)O = ubiquitin + a thiol
Domains: UCH (PF00443)

Associated metabolites
Water

Gene Ontology
Function: ubiquitin thiolesterase activity; thiolester hydrolase activity; hydrolase activity; catalytic activity; hydrolase activity, acting on ester bonds
Process: metabolic process; catabolic process; macromolecule catabolic process; cellular macromolecule catabolic process; modification-dependent macromolecule catabolic process; modification-dependent protein catabolic process; ubiquitin-dependent protein catabolic process

References
PMID 15489334, PMID 12853948

Protein: Ubiquitin carboxyl-terminal hydrolase (gene USP42, UniProt Q9H9J4, HMDBP10129, locus 7p22.1)